APOOL: pathway-derived functional interactions
Reactome functional interaction network. Organism: Homo sapiens.

APOOL is functionally linked, without direction, to [same complex, shared input] APOO, CHCHD3, CHCHD6, DNAJC11, HSPA9, IMMT, MICOS10, MICOS13, MTX1, MTX2, SAMM50, TMEM11.